A KEGG ortholog group

Functional classification
- KEGG Orthology (KO) > Brite Hierarchies > Protein families: metabolism > Glycosyltransferases
- Glycosyltransferases > O-Glycan biosynthesis > O-linked Gal type

This ortholog is hydroxyproline O-galactosyltransferase HPGT.
KEGG ortholog K20854
Symbol: HPGT, B3GALT9_10_11
EC: 2.4.1.-

Genes in model organisms
- Arabidopsis thaliana (thale cress): AT2G25300, AT4G32120, AT5G53340
- Oryza sativa japonica (Japanese rice): 107275810, 4340286, 4345458

Cross-references
- GO: 1990714
- CAZy: GT31

References
- Ogawa-Ohnishi M and Matsubayashi Y. Identification of three potent hydroxyproline O-galactosyltransferases in Arabidopsis. Plant J 81:736-46 (2015) doi:10.1111/tpj.12764
